Text mining of the figure suggests these Homo sapiens genes: TPO, CALR, MPL, EPO, EPOR, JAK2, PDK1, GRB2, MDM2, MTOR, TP53, TET2, DNMT3A, ASXL1, EZH2

Caption: Signaling pathways involved in the pathogenesis of MPNs and secondary AML. JAK2 binds to the cytosolic juxta-membrane region of dimeric cytokine receptors such as MPL (TPOR) and EPOR, via the BOX1 and BOX2 receptor motifs (black lines). JAK2 activation (via receptor-ligand binding or gain-of-function mutation such as JAK2 V617F) promotes various downstream signaling pathways, via STAT5, including RAS-MAPK and PI3K-AKT. These pathways facilitate oncogenic gene transcription and promote cancer cell survival, proliferation or migration. The expression of negative regulators such as the SOCS proteins are induced by the JAK-STAT pathway, however they are not sufficient to block hyperactive JAK-STAT signaling and cannot bind JAK2 V617F. The FLT3-ITD mutant growth factor receptor commonly found in AML patients signals independently of ligand-binding, as a result of the internal tandem duplication (ITD) found within the juxta-membrane domain (red box) and point mutations that occur within the kinase domain (most frequently at D835; dark blue box) of the FLT3 receptor. FLT3-ITD hyperactivation promotes RAS-MAPK, PI3K-AKT as well as STAT5 signaling. A number of important somatic mutations have been reported in various oncogenes and tumor suppressor proteins within these pathways (yellow stars), where such mutations are known to contribute to disease initiation and progression. For further details on these mutations, see . Mutated calreticulin (CALR), frequently found in MPN patients, interacts with the extracellular portion of the MPL receptor at the Endoplasmic Reticulum-Golgi apparatus and also at the cell surface, promoting direct dimerization, activation of JAK2 and downstream signaling, independently of TPO binding (which is required for normal MPL signaling, indicated by a dashed arrow). Loss-of-function mutations in the critical tumor suppressor protein TP53 are also reported generally in MPN patients that progress to secondary AML. Furthermore, various epigenetic-modifier proteins are found to be mutated in MPN patients, including isocitrate dehydrogenase 1 (IDH1), methylcytosine dioxygenase TET2, DNA methyltransferase 3A (DNMT3A), Polycomb group protein ASXL1 and the histone methyltransferase protein of polycomb repressive complex 2 (PRC2) EZH2. Promising therapeutic agents to target these key proteins/pathways in MPN/AML have been developed and are summarized here (black boxes). TPO, thrombopoietin; EPO, erythropoietin; GTP, guanosine triphosphate; TF, transcription factor.
Paper: Emerging therapeutic targets in myeloproliferative neoplasms and peripheral T-cell leukemia and lymphomas. Anna Orlova, et al. Expert Opin Ther Targets. 2018;22(1):45-57. PMC5743003, F1
Pathway figure: Signaling pathways involved in the pathogenesis of MPNs and secondary AML
